Membrane Lipid Metabolism in Escherichia coli APEC O1
Subsystem of iAPECO1_1312, a genome-scale metabolic model of Escherichia coli APEC O1. It holds 52 reactions and 15 genes.

1. Acyl-CoA dehydrogenase (dodecanoyl-CoA) (ACOAD5f), EC 1.3.99.3, 1.3.99.-, 1.3.3.6, 1.3.8.8, 1.3.8.7
   Dodecanoyl-CoA (n-C12:0CoA) + FAD <=> Trans-Dodec-2-enoyl-CoA + FADH2  (cytosol)
   Genes: fadE
   Rhea 47298, 47296; KEGG R03857; MetaNetX MNXR95299

2. 3-hydroxyacyl-CoA dehydratase (3-hydroxydodecanoyl-CoA) (ECOAH5), EC 4.2.1.17, 4.2.1.74
   (S)-3-Hydroxydodecanoyl-CoA <=> Trans-Dodec-2-enoyl-CoA + H2O  (cytosol)
   Genes: APECO1_RS21985 or APECO1_RS12990
   Rhea 31078, 31075; KEGG R04170; MetaNetX MNXR97890

3. Acyl-CoA dehydrogenase (tetradecanoyl-CoA) (ACOAD6f), EC 1.3.99.3, 1.3.8.9, 1.3.99.-, 1.3.3.6, 1.3.8.8, 1.3.8.7
   FAD + Tetradecanoyl-CoA (n-C14:0CoA) <=> FADH2 + Trans-Tetradec-2-enoyl-CoA  (cytosol)
   Genes: fadE
   Rhea 28361, 28358; KEGG R03990; MetaNetX MNXR95300

4. 3-cis-2-trans-enoyl-CoA isomerase (CTECOAI6_copy1), EC 5.3.3.8
   Tetradecenoyl-CoA (n-C14:1CoA) <=> Trans-Tetradec-2-enoyl-CoA  (cytosol)
   Genes: APECO1_RS21985
   MetaNetX MNXR96940

5. 3-hydroxyacyl-CoA dehydratase (3-hydroxytetradecanoyl-CoA) (ECOAH6), EC 4.2.1.17, 4.2.1.74
   (S)-3-Hydroxytetradecanoyl-CoA <=> H2O + Trans-Tetradec-2-enoyl-CoA  (cytosol)
   Genes: APECO1_RS21985 or APECO1_RS12990
   Rhea 31173, 31171; KEGG R04740; MetaNetX MNXR97891

6. Acyl-CoA dehydrogenase (octadecanoyl-CoA) (ACOAD8f)
   FAD + Stearoyl-CoA (n-C18:0CoA) <=> FADH2 + Trans-Octadec-2-enoyl-CoA  (cytosol)
   Genes: fadE
   Rhea 40846, 47240; MetaNetX MNXR95317

7. 3-cis-2-trans-enoyl-CoA isomerase (CTECOAI8_copy1), EC 5.3.3.8
   Octadecenoyl-CoA (n-C18:1CoA) <=> Trans-Octadec-2-enoyl-CoA  (cytosol)
   Genes: APECO1_RS21985
   MetaNetX MNXR96942

8. 3-hydroxyacyl-CoA dehydratase (3-hydroxyoctadecanoyl-CoA) (ECOAH8), EC 4.2.1.134, 4.2.1.17
   (S)-3-Hydroxyoctadecanoyl-CoA <=> H2O + Trans-Octadec-2-enoyl-CoA  (cytosol)
   Genes: APECO1_RS21985 or APECO1_RS12990
   MetaNetX MNXR97893

9. Acyl-CoA dehydrogenase (butanoyl-CoA) (ACOAD1f), EC 1.3.99.3, 1.3.8.1, 1.3.99.-, 1.3.3.6, 1.3.8.7
   Butanoyl-CoA + FAD <=> Crotonoyl-CoA + FADH2  (cytosol)
   Genes: fadE
   Rhea 24006, 30733; KEGG R01175; MetaNetX MNXR95302

10. 3-hydroxyacyl-CoA dehydratase (3-hydroxybutanoyl-CoA) (ECOAH1), EC 4.2.1.150, 4.2.1.17, 4.2.1.55
   (S)-3-Hydroxybutanoyl-CoA <=> Crotonoyl-CoA + H2O  (cytosol)
   Genes: APECO1_RS21985 or APECO1_RS12990
   Rhea 26559, 26558; KEGG R03026; MetaNetX MNXR97883

11. Acyl-CoA dehydrogenase (hexanoyl-CoA) (ACOAD2f), EC 1.3.99.3
   FAD + Hexanoyl-CoA (n-C6:0CoA) <=> FADH2 + Trans-Hex-2-enoyl-CoA  (cytosol)
   Genes: fadE
   MetaNetX MNXR95303

12. 3-hydroxyacyl-CoA dehydratase (3-hydroxyhexanoyl-CoA) (ECOAH2), EC 4.2.1.17, 4.2.1.74
   (S)-3-Hydroxyhexanoyl-CoA <=> H2O + Trans-Hex-2-enoyl-CoA  (cytosol)
   Genes: APECO1_RS21985 or APECO1_RS12990
   Rhea 30548, 30547; KEGG R04749; MetaNetX MNXR97886

13. Acyl-CoA dehydrogenase (octanoyl-CoA) (ACOAD3f), EC 1.3.99.3, 1.3.99.-, 1.3.3.6, 1.3.8.8, 1.3.8.7
   FAD + Octanoyl-CoA (n-C8:0CoA) <=> FADH2 + Trans-Oct-2-enoyl-CoA  (cytosol)
   Genes: fadE
   Rhea 48182, 30945; KEGG R03777; MetaNetX MNXR95304

14. 3-hydroxyacyl-CoA dehydratase (3-hydroxyoctanoyl-CoA) (ECOAH3), EC 4.2.1.17, 4.2.1.74
   (S)-3-Hydroxyoctanoyl-CoA <=> H2O + Trans-Oct-2-enoyl-CoA  (cytosol)
   Genes: APECO1_RS21985 or APECO1_RS12990
   Rhea 31202, 31200; KEGG R04746; MetaNetX MNXR97888

15. Acyl-CoA dehydrogenase (decanoyl-CoA) (ACOAD4f), EC 1.3.99.3
   Decanoyl-CoA (n-C10:0CoA) + FAD <=> Trans-Dec-2-enoyl-CoA + FADH2  (cytosol)
   Genes: fadE
   MetaNetX MNXR95298

16. 3-hydroxyacyl-CoA dehydratase (3-hydroxydecanoyl-CoA) (ECOAH4), EC 4.2.1.17, 4.2.1.74
   (S)-3-Hydroxydecanoyl-CoA <=> Trans-Dec-2-enoyl-CoA + H2O  (cytosol)
   Genes: APECO1_RS21985 or APECO1_RS12990
   Rhea 31193, 31191; KEGG R04744; MetaNetX MNXR97889

17. 3-cis-2-trans-enoyl-CoA isomerase (CTECOAI7_copy1), EC 5.3.3.8
   Hexadecenoyl-CoA (n-C16:1CoA) <=> Trans-Hexadec-2-enoyl-CoA  (cytosol)
   Genes: APECO1_RS21985
   MetaNetX MNXR96941

18. Acyl-CoA dehydrogenase (hexadecanoyl-CoA) (ACOAD7f), EC 1.3.99.3, 1.3.8.9, 1.3.99.-, 1.3.3.6, 1.3.8.8, 1.3.8.7
   FAD + Palmitoyl-CoA (n-C16:0CoA) <=> FADH2 + Trans-Hexadec-2-enoyl-CoA  (cytosol)
   Genes: fadE
   Rhea 43449, 30748; KEGG R01279; MetaNetX MNXR95301

19. 3-hydroxyacyl-CoA dehydratase (3-hydroxyhexadecanoyl-CoA) (ECOAH7), EC 4.2.1.17, 4.2.1.74
   (S)-3-Hydroxyhexadecanoyl-CoA <=> H2O + Trans-Hexadec-2-enoyl-CoA  (cytosol)
   Genes: APECO1_RS21985 or APECO1_RS12990
   Rhea 31163, 31166; KEGG R04738; MetaNetX MNXR97892

20. 3-cis-2-trans-enoyl-CoA isomerase (CTECOAI8_copy2), EC 5.3.3.8
   Octadecenoyl-CoA (n-C18:1CoA) => Trans-Octadec-2-enoyl-CoA  (cytosol)
   Genes: APECO1_RS21985
   MetaNetX MNXR96942

21. 3-cis-2-trans-enoyl-CoA isomerase (CTECOAI7_copy2), EC 5.3.3.8
   Hexadecenoyl-CoA (n-C16:1CoA) => Trans-Hexadec-2-enoyl-CoA  (cytosol)
   Genes: APECO1_RS21985
   MetaNetX MNXR96941

22. 3-cis-2-trans-enoyl-CoA isomerase (CTECOAI6_copy2), EC 5.3.3.8
   Tetradecenoyl-CoA (n-C14:1CoA) => Trans-Tetradec-2-enoyl-CoA  (cytosol)
   Genes: APECO1_RS21985
   MetaNetX MNXR96940

23. Acetyl-CoA C-acyltransferase (butanoyl-CoA) (r) (ACACT2r), EC 2.3.1.9, 2.3.1.16
   Acetyl-CoA + Butanoyl-CoA <=> 3-Oxohexanoyl-CoA + CoA  (cytosol)
   Genes: fadI or fadA
   Rhea 31114, 31113; KEGG R01177; MetaNetX MNXR95196

24. 3-hydroxyacyl-CoA dehydrogenase (3-oxohexanoyl-CoA) (HACD2), EC 1.1.1.35, 1.1.1.211
   3-Oxohexanoyl-CoA + H+ + NADH <=> (S)-3-Hydroxyhexanoyl-CoA + NAD+  (cytosol)
   Genes: APECO1_RS21985 or APECO1_RS12990
   Rhea 31145, 31144; KEGG R04748; MetaNetX MNXR100543

25. 3-hydroxyacyl-CoA dehydrogenase (3-oxohexanoyl-CoA) (HACD2i), EC 1.1.1.35, 1.1.1.211
   (S)-3-Hydroxyhexanoyl-CoA + NAD+ => 3-Oxohexanoyl-CoA + H+ + NADH  (cytosol)
   Genes: APECO1_RS21985 or APECO1_RS12990
   Rhea 31145, 31144; KEGG R04748; MetaNetX MNXR100543

26. Acetyl-CoA C-acetyltransferase (ACACT1r), EC 2.3.1.9
   2 Acetyl-CoA <=> Acetoacetyl-CoA + CoA  (cytosol)
   Genes: APECO1_RS27895 or fadI or fadA
   Rhea 21038, 21037; KEGG R00238; MetaNetX MNXR95194

27. 3-hydroxyacyl-CoA dehydrogenase (acetoacetyl-CoA) (HACD1), EC 1.1.1.35
   Acetoacetyl-CoA + H+ + NADH <=> (S)-3-Hydroxybutanoyl-CoA + NAD+  (cytosol)
   Genes: APECO1_RS21985 or APECO1_RS12990
   Rhea 30801, 30802; KEGG R01975; MetaNetX MNXR100541

28. 3-hydroxyacyl-CoA dehydrogenase (acetoacetyl-CoA) (HACD1i), EC 1.1.1.35
   (S)-3-Hydroxybutanoyl-CoA + NAD+ => Acetoacetyl-CoA + H+ + NADH  (cytosol)
   Genes: APECO1_RS21985 or APECO1_RS12990
   Rhea 30801, 30802; KEGG R01975; MetaNetX MNXR100541

29. Acetyl-CoA C-acyltransferase (hexanoyl-CoA) (r) (ACACT3r), EC 2.3.1.9
   Acetyl-CoA + Hexanoyl-CoA (n-C6:0CoA) <=> 3-Oxooctanoyl-CoA + CoA  (cytosol)
   Genes: fadI or fadA
   MetaNetX MNXR95197

30. 3-hydroxyacyl-CoA dehydrogenase (3-oxooctanoyl-CoA) (HACD3), EC 1.1.1.35, 1.1.1.211
   3-Oxooctanoyl-CoA + H+ + NADH <=> (S)-3-Hydroxyoctanoyl-CoA + NAD+  (cytosol)
   Genes: APECO1_RS21985 or APECO1_RS12990
   Rhea 31196, 31198; KEGG R04745; MetaNetX MNXR100544

31. 3-hydroxyacyl-CoA dehydrogenase (3-oxooctanoyl-CoA) (HACD3i), EC 1.1.1.35, 1.1.1.211
   (S)-3-Hydroxyoctanoyl-CoA + NAD+ => 3-Oxooctanoyl-CoA + H+ + NADH  (cytosol)
   Genes: APECO1_RS12990 or APECO1_RS21985
   Rhea 31196, 31198; KEGG R04745; MetaNetX MNXR100544

32. Acetyl-CoA C-acyltransferase (octanoyl-CoA) (r) (ACACT4r), EC 2.3.1.9, 2.3.1.16
   Acetyl-CoA + Octanoyl-CoA (n-C8:0CoA) <=> 3-Oxodecanoyl-CoA + CoA  (cytosol)
   Genes: fadI or fadA
   Rhea 31087, 31089; KEGG R03778; MetaNetX MNXR95198

33. 3-hydroxyacyl-CoA dehydrogenase (3-oxodecanoyl-CoA) (HACD4), EC 1.1.1.35, 1.1.1.211
   3-Oxodecanoyl-CoA + H+ + NADH <=> (S)-3-Hydroxydecanoyl-CoA + NAD+  (cytosol)
   Genes: APECO1_RS21985 or APECO1_RS12990
   Rhea 31190, 31187; KEGG R04743; MetaNetX MNXR100545

34. 3-hydroxyacyl-CoA dehydrogenase (3-oxodecanoyl-CoA) (HACD4i), EC 1.1.1.35, 1.1.1.211
   (S)-3-Hydroxydecanoyl-CoA + NAD+ => 3-Oxodecanoyl-CoA + H+ + NADH  (cytosol)
   Genes: APECO1_RS21985 or APECO1_RS12990
   Rhea 31190, 31187; KEGG R04743; MetaNetX MNXR100545

35. Acetyl-CoA C-acyltransferase (decanoyl-CoA) (r) (ACACT5r), EC 2.3.1.9
   Acetyl-CoA + Decanoyl-CoA (n-C10:0CoA) <=> 3-Oxododecanoyl-CoA + CoA  (cytosol)
   Genes: fadI or fadA
   MetaNetX MNXR95199

36. 3-hydroxyacyl-CoA dehydrogenase (3-oxododecanoyl-CoA) (HACD5), EC 1.1.1.35, 1.1.1.211
   3-Oxododecanoyl-CoA + H+ + NADH <=> (S)-3-Hydroxydodecanoyl-CoA + NAD+  (cytosol)
   Genes: APECO1_RS21985 or APECO1_RS12990
   Rhea 31182, 31181; KEGG R04741; MetaNetX MNXR100546

37. 3-hydroxyacyl-CoA dehydrogenase (3-oxododecanoyl-CoA) (HACD5i), EC 1.1.1.35, 1.1.1.211
   (S)-3-Hydroxydodecanoyl-CoA + NAD+ => 3-Oxododecanoyl-CoA + H+ + NADH  (cytosol)
   Genes: APECO1_RS21985 or APECO1_RS12990
   Rhea 31182, 31181; KEGG R04741; MetaNetX MNXR100546

38. Acetyl-CoA C-acyltransferase (dodecanoyl-CoA) (r) (ACACT6r), EC 2.3.1.9, 2.3.1.16
   Acetyl-CoA + Dodecanoyl-CoA (n-C12:0CoA) <=> 3-Oxotetradecanoyl-CoA + CoA  (cytosol)
   Genes: fadI or fadA
   Rhea 31093, 31094; KEGG R03858; MetaNetX MNXR95201

39. 3-hydroxyacyl-CoA dehydrogenase (3-oxotetradecanoyl-CoA) (HACD6), EC 1.1.1.35, 1.1.1.211
   3-Oxotetradecanoyl-CoA + H+ + NADH <=> (S)-3-Hydroxytetradecanoyl-CoA + NAD+  (cytosol)
   Genes: APECO1_RS21985 or APECO1_RS12990
   Rhea 31169, 31167; KEGG R04739; MetaNetX MNXR100547

40. 3-hydroxyacyl-CoA dehydrogenase (3-oxotetradecanoyl-CoA) (HACD6i), EC 1.1.1.35, 1.1.1.211
   (S)-3-Hydroxytetradecanoyl-CoA + NAD+ => 3-Oxotetradecanoyl-CoA + H+ + NADH  (cytosol)
   Genes: APECO1_RS21985 or APECO1_RS12990
   Rhea 31169, 31167; KEGG R04739; MetaNetX MNXR100547

41. Acetyl-CoA C-acyltransferase (tetradecanoyl-CoA) (r) (ACACT7r), EC 2.3.1.9, 2.3.1.16, 2.3.1.155
   Acetyl-CoA + Tetradecanoyl-CoA (n-C14:0CoA) <=> 3-Oxohexadecanoyl-CoA + CoA  (cytosol)
   Genes: fadI or fadA
   Rhea 18163, 18164; KEGG R03991; MetaNetX MNXR95203

42. 3-hydroxyacyl-CoA dehydrogenase (3-oxohexadecanoyl-CoA) (HACD7), EC 1.1.1.35, 1.1.1.211
   3-Oxohexadecanoyl-CoA + H+ + NADH <=> (S)-3-Hydroxyhexadecanoyl-CoA + NAD+  (cytosol)
   Genes: APECO1_RS21985 or APECO1_RS12990
   Rhea 31161, 31160; KEGG R04737; MetaNetX MNXR100548

43. 3-hydroxyacyl-CoA dehydrogenase (3-oxohexadecanoyl-CoA) (HACD7i), EC 1.1.1.35, 1.1.1.211
   (S)-3-Hydroxyhexadecanoyl-CoA + NAD+ => 3-Oxohexadecanoyl-CoA + H+ + NADH  (cytosol)
   Genes: APECO1_RS21985 or APECO1_RS12990
   Rhea 31161, 31160; KEGG R04737; MetaNetX MNXR100548

44. Acetyl-CoA acyltransferase (hexadecanoyl-CoA), (r) (ACACT8r)
   3-Oxooctadecanoyl-CoA + CoA <=> Acetyl-CoA + Palmitoyl-CoA (n-C16:0CoA)  (cytosol)
   Genes: fadI or fadA
   Rhea 35282, 35280; MetaNetX MNXR95204

45. Acetyl-CoA carboxylase (ACCOAC), EC 6.4.1.2
   Acetyl-CoA + ATP + Bicarbonate => ADP + H+ + Malonyl CoA + Phosphate  (cytosol)
   Genes: APECO1_RS00975 and APECO1_RS12865 and APECO1_RS18695 and APECO1_RS18700
   Rhea 11308, 11311; KEGG R00742; MetaNetX MNXR95219

46. Malonyl-CoA-ACP transacylase (MCOATA), EC 2.3.1.85, 2.3.1.86, 2.3.1.0, 2.3.1.39, 2.3.1.-
   Acyl carrier protein + Malonyl CoA <=> CoA + Malonyl-[acyl-carrier protein]  (cytosol)
   Genes: acpP and APECO1_RS05510
   KEGG R01626; MetaNetX MNXR101421

47. Beta-ketoacyl-ACP synthase (KAS14), EC 2.3.1.180, 2.3.1.85, 2.3.1.86, 2.3.1.179, 2.3.1.-, 2.3.1.41
   Acetyl-ACP + H+ + Malonyl-[acyl-carrier protein] => Acyl carrier protein + Acetoacetyl-ACP + CO2  (cytosol)
   Genes: APECO1_RS12900 or APECO1_RS05525
   KEGG R04355; MetaNetX MNXR100912

48. Acetyl-CoA ACP transacylase (ACOATA), EC 2.3.1.180, 2.3.1.85, 2.3.1.86, 2.3.1.179, 2.3.1.-, 2.3.1.38, 2.3.1.41
   Acyl carrier protein + Acetyl-CoA <=> Acetyl-ACP + CoA  (cytosol)
   Genes: acpP and APECO1_RS05505
   KEGG R01624; MetaNetX MNXR95376

49. Beta-ketoacyl-ACP synthase (2) (KAS15), EC 2.3.1.180
   Acetyl-CoA + H+ + Malonyl-[acyl-carrier protein] => Acetoacetyl-ACP + CO2 + CoA  (cytosol)
   Genes: APECO1_RS05505
   KEGG R10707; MetaNetX MNXR100913

50. Malonyl-ACP decarboxylase (MACPD), EC 4.1.1.87
   H+ + Malonyl-[acyl-carrier protein] => Acetyl-ACP + CO2  (cytosol)
   Genes: APECO1_RS12900
   KEGG R09482; MetaNetX MNXR101327

51. 3-hydroxyacyl-CoA dehydrogenase (3-oxooctadecanoyl-CoA), peroxisomal (HACD8), EC 1.1.1.35
   3-Oxooctadecanoyl-CoA + H+ + NADH <=> (S)-3-Hydroxyoctadecanoyl-CoA + NAD+  (cytosol)
   Genes: APECO1_RS21985 or APECO1_RS12990
   MetaNetX MNXR100549

52. 3-hydroxyacyl-CoA dehydrogenase (3-oxooctadecanoyl-CoA) (HACD8i), EC 1.1.1.35
   (S)-3-Hydroxyoctadecanoyl-CoA + NAD+ => 3-Oxooctadecanoyl-CoA + H+ + NADH  (cytosol)
   Genes: APECO1_RS21985 or APECO1_RS12990
   MetaNetX MNXR100549